A drug

Properties:
* Formula: C42H64N2. (C16H18N2O5S)2
* Exact mass: 1296.6942
* Mol weight: 1297.75

Efficacy:
* Antibacterial, Cell wall biosynthesis inhibitor

Class:
* Antibacterial
* DG01710  beta-Lactam antibiotic
* DG01713  Penicillin skeleton group
* DG01480  Penicillin
* DG01778  beta-Lactamase sensitive penicillin

This drug is Penicillin V hydrabamine (USP).
KEGG drug D05413

Classification:
* Anatomical Therapeutic Chemical (ATC) classification > J ANTIINFECTIVES FOR SYSTEMIC USE > J01 ANTIBACTERIALS FOR SYSTEMIC USE > J01C BETA-LACTAM ANTIBACTERIALS, PENICILLINS > J01CE Beta-lactamase sensitive penicillins > J01CE02 Phenoxymethylpenicillin
* Drug groups > Antibacterial > DG01710  beta-Lactam antibiotic > DG01713  Penicillin skeleton group > DG01480  Penicillin > DG00535  Phenoxymethylpenicillin
* Drug groups > Antibacterial > DG01778  beta-Lactamase sensitive penicillin > DG00535  Phenoxymethylpenicillin
* Antimicrobials > Antibacterials > Cell wall biosynthesis inhibitor, beta-lactam > beta-Lactamase sensitive penicillin

Comment:
* ATC code: J01CE02
* Chemical structure group: DG00535
* Product (DG00535): D00497<US>

Cross-references:
* CAS: 6591-72-6
* PubChem: 47207085
* LigandBox: D05413
